SGC-CBP30
Type: synthetic organic

Targets:
CREB binding lysine acetyltransferase [CREBBP] (inhibitor, inhibition, selective; pIC50 7.2; human; PMID 24497428)
EP300 lysine acetyltransferase [EP300] (inhibitor, inhibition, selective; pIC50 7.4; human; PMID 24497428)
Plasmodium falciparum histone acetyltransferase GCN5 (pIC50 5.5; plasmodium falciparum dd2; [3H]-hypoxanthine incorporation assay (72 h with synchronous parasites); PMID 29631126)